Organisms with evidence: Escherichia coli str. K-12 substr. MG1655, Pseudomonas aeruginosa, Streptomyces sp. FR-008, Vibrio cholerae O1, Arabidopsis thaliana, Aggregatibacter actinomycetemcomitans, Aneurinibacillus thermoaerophilus
Source: MetaCyc
The source copy stores no step order; order and directions below are inferred from shared metabolites.

Steps:
1. GDP-α-D-mannose => GDP-4-dehydro-α-D-rhamnose + H2O (EC 4.2.1.47)
   enzyme: GDP-mannose 4,6-dehydratase [Escherichia coli], encoded by gmd (b2053); cofactors: NADP+; activated by Mg2+, Ca2+; inhibited by GDP-L-fucose (competitive), p-chloromercuriphenylsulfonate, GDP-α-D-glucose; located in cytosol
   enzyme: GDP-D-mannose dehydratase, gene not recorded; cofactors: NADP+
   enzyme: GDP-D-mannose 4,6-dehydratase [Pseudomonas aeruginosa], encoded by gmd (PA5453); cofactors: NAD(P)H
   enzyme: GDP-mannose 4,6-dehydratase [Streptomyces sp. FR-008], encoded by fscMIII (Q6W5P5)
   enzyme: GDP-D-mannose 4,6-dehydratase [Vibrio cholerae], encoded by rfbD (VC_0243)
   enzyme: GDP-mannose 4,6-dehydratase [Arabidopsis thaliana], encoded by MUR1 (At3g51160); cofactors: NADPH
   enzyme: GDP-α-D-mannose 4,6-dehydratase [Aggregatibacter actinomycetemcomitans], encoded by gmd (Q9JRN5)
   enzyme: GDP-mannose 4,6-dehydratase [Aneurinibacillus thermoaerophilus], encoded by gmd
2. GDP-4-dehydro-α-D-rhamnose + L-glutamate <=> GDP-α-D-perosamine + 2-oxoglutarate (EC 2.6.1.102)
   enzyme: GDP-4-dehydro-6-deoxy-D-mannose-4-aminotransferase [Vibrio cholerae], encoded by rfbE (Q06953); cofactors: pyridoxal 5'-phosphate; activated by Mg2+ (allosteric)
3. an N10-formyltetrahydrofolate + GDP-α-D-perosamine => a tetrahydrofolate + GDP-N-formyl-alpha-D-perosamine + H+ (EC 2.1.2.14)
   enzyme: GDP-perosamine N-formyltransferase, gene not recorded

Genes (5): gmd, fscMIII, rfbD, MUR1, rfbE

The pathway described above is: GDP-N-formyl-α-D-perosamine biosynthesis

Identifier: PWY2B4Q-2
Synonyms: GDP-N-formyl-α-D-perosamine biosynthesis
Pathway class: GDP-sugar Biosynthesis
Expected taxonomic range: Bacteria
